Pathway figure: Deciphering Proteomic Signatures of Early Diapause in Nasonia
Paper: Deciphering Proteomic Signatures of Early Diapause in Nasonia . Florian Wolschin, et al. PLoS One. 2009;4(7):e6394. PMC2712079, F4

Caption: Proteins putatively involved in glycerol production and glycolysis had significantly different abundance levels between groups (Kruskal Wallis and Mann Whitney U-tests, p≤0.05) leading us to suggest this pathway for glycerol synthesis in Nasonia (enzymes in red). Enzymes in blue were detected at higher levels in diapausing stages but did not pass all criteria for quantification. GAPDH: glyceraldehyde-3-phosphate-dehydrogenase, GADH: glycerol-3-phosphate dehydrogenase, PGM: phosphoglucomutase.
